Pathway: UDP-N-acetyl-alpha-D-glucosamine biosynthesis
Organism: Coxiella burnetii (strain Dugway 5J108-111)

Class: Nucleotide-sugar biosynthesis

Sub-pathway: N-acetyl-alpha-D-glucosamine 1-phosphate from alpha-D-glucosamine 6-phosphate (route II)
Step 2 of 2: Bifunctional protein GlmU, gene glmU (CBUD_0173), UniProt A9KBF4, EC 2.7.7.23, 2.3.1.157
  alpha-D-glucosamine 1-phosphate + acetyl-CoA = N-acetyl-alpha-D-glucosamine 1-phosphate + CoA + H(+) [RHEA:13725]
  N-acetyl-alpha-D-glucosamine 1-phosphate + UTP + H(+) = UDP-N-acetyl-alpha-D-glucosamine + diphosphate [RHEA:13509]
  Cofactors: Mg(2+)
  Location: Cytoplasm
  Function: Catalyzes the last two sequential reactions in the de novo biosynthetic pathway for UDP-N-acetylglucosamine (UDP-GlcNAc). The C-terminal domain catalyzes the transfer of acetyl group from acetyl coenzyme A to glucosamine-1-phosphate (GlcN-1-P) to produce N-acetylglucosamine-1-phosphate (GlcNAc-1-P), which is converted into UDP-GlcNAc by the transfer of uridine 5-monophosphate (from uridine 5-triphosphate), a reaction catalyzed by the N-terminal domain.
  Evidence for the pathway: by sequence model

Sub-pathway: UDP-N-acetyl-alpha-D-glucosamine from N-acetyl-alpha-D-glucosamine 1-phosphate
Step 1 of 1: Bifunctional protein GlmU, gene glmU (CBUD_0173), UniProt A9KBF4, EC 2.7.7.23, 2.3.1.157
  alpha-D-glucosamine 1-phosphate + acetyl-CoA = N-acetyl-alpha-D-glucosamine 1-phosphate + CoA + H(+) [RHEA:13725]
  N-acetyl-alpha-D-glucosamine 1-phosphate + UTP + H(+) = UDP-N-acetyl-alpha-D-glucosamine + diphosphate [RHEA:13509]
  Cofactors: Mg(2+)
  Location: Cytoplasm
  Function: Catalyzes the last two sequential reactions in the de novo biosynthetic pathway for UDP-N-acetylglucosamine (UDP-GlcNAc). The C-terminal domain catalyzes the transfer of acetyl group from acetyl coenzyme A to glucosamine-1-phosphate (GlcN-1-P) to produce N-acetylglucosamine-1-phosphate (GlcNAc-1-P), which is converted into UDP-GlcNAc by the transfer of uridine 5-monophosphate (from uridine 5-triphosphate), a reaction catalyzed by the N-terminal domain.
  Evidence for the pathway: by sequence model
